GSK650394
Type: synthetic organic

Targets:
1. serum/glucocorticoid regulated kinase 1 [SGK1] (inhibitor, inhibition, selective; pIC50 7.2; human; PMID 18794135)
2. serum/glucocorticoid regulated kinase 2 [SGK2] (inhibitor, inhibition, selective; pIC50 7.0; human; PMID 18794135)